Regulon: NsrR2 regulon
Species: Thiobacillus denitrificans
Database: RegPrecise 3
Biological process: Nitrosative stress response
Effector: Nitric oxide
Regulator family: Rrf2
Regulator locus tag: Tbd_2014
Regulog: NsrR2 - Various betaproteobacteria
Regulator type: Transcription factor
Regulation mode: repressor
Size: 1 genes in 1 operons
Method: comparative genomics reconstruction; positions are relative to the first gene's start codon

Regulated operons:
- hmp. Site: CATGCATACGGTATGCATG at -48 (score 5.7). Genes: hmp (Tbd_2329): Flavohemoprotein (Hemoglobin-like protein) (Flavohemoglobin) (Nitric oxide dioxygenase) (EC 1.14.12.17).
